Reaction: NADH + H+ + Desmyoinositol mycothione <-> NAD+ + 2 Desmyoinositol mycothiol (SABIO-RK)

Mycobacterium tuberculosis: mycothione reductase (EC 1.8.1.15), mtr (P9WHH3). Source: Expression, purification, and characterization of Mycobacterium tuberculosis mycothione reductase (PMID 10512639).
  Desmyoinositol mycothione + H+ + NADH => NAD+ + Desmyoinositol mycothiol; cofactor FAD; rate law Michaelis-Menten; recombinant; pH 7.6; concentration(Desmyoinositol mycothione) 0.0008 M, Km(NADH) 4.3e-05 ± 6e-06 M